A tailoring enzyme of natural product biosynthesis.

Organism: Aspergillus oryzae RIB40
Cluster: aspirochlorine (MIBiG BGC0001123)
Cofactors: FAD, NAD
Chlorination of  dechloroaspirochlorine in the aspirochlorine pathway. No flavin reductase in gene cluster found.

Reaction 1: halogenation. Chlorination occurs only after subtraction of the phenyl moiety of the precursor through a retro-aldol reaction.
  CON1C(=O)[C@H]2NC(=O)[C@]13Oc1cc(O)ccc1[C@@H]3SS2 => CON1C(=O)[C@H]2NC(=O)[C@]13Oc1cc(O)c(Cl)cc1[C@@H]3SS2 (Single chlorination of dechloroaspirochlorine to aspirochlorine)
  reaction SMARTS: [#6:1]-[#8:2]-[#7:3]1-[#6@:10]23-[#8:18]-[#6:17]4:[#6:12](:[#6:13]:[#6:14]:[#6:15](-[#8:19]):[#6:16]:4)-[#6@@:11]-2\[#16:20]-[#16:21]-[#6@:6](-[#7:7]-[#6:8]/3=[#8:9])/[#6:4]-1=[#8:5]>>[#6:1]-[#8:2]-[#7:3]1-[#6@:10]23-[#8:18]-[#6:17]4:[#6:12](:[#6:13]:[#6:14](-[Cl]):[#6:15](-[#8:19]):[#6:16]:4)-[#6@@:11]-2\[#16:20]-[#16:21]-[#6@:6](-[#7:7]-[#6:8]/3=[#8:9])/[#6:4]-1=[#8:5]
  evidence: Heterologous expression, In vitro assay, Knock-out studies; doi:10.1002/ange.201806740

References: doi:10.1002/anie.201407624, doi:10.1002/ange.201806740

The enzyme is AclH, Flavin-dependent halogenase (MITE MITE0000525; uniprot Q2UPC7, genpept BAE56588.1).